Pathway figure: Long COVID: The Nature of Thrombotic Sequelae Determines the Necessity of Early Anticoagulation
Paper: Long COVID: The Nature of Thrombotic Sequelae Determines the Necessity of Early Anticoagulation. Chengyue Wang, et al. Front Cell Infect Microbiol. 2022;12:861703. PMC9016198, F1
Text mining of the figure suggests these Homo sapiens genes: ACE2, TMPRSS2, TF

Caption: Pathophysiological mechanism of long COVID thrombosis. SARS-CoV-2 enters cells through ACE2 and TMPRSS2 receptors and conducts RNA and protein synthesis and replication. SARS-CoV-2 buds in the ERGIC compartment or Golgi apparatus and exits the cell via a biosynthetic secretory pathway. In long-COVID, SARS-CoV-2 may hide in these EVs and re-attack various tissues and organs through the circulatory system. In addition, PS exposure on EVs creates a catalytic surface for clotting factors to facilitate the conversion of prothrombin to thrombin. After cell activation and injury, ATP production is reduced and consumption increases. With the resulting increase in intracellular Ca2+, two ATP-dependent transposases (flippase and floppase) are blocked, and ATP-independent scramblases are activated. This leads to the exposure of PS in the outer cell membrane, accompanied by the shedding of microparticles (MPs). PS promotes the decryption of tissue factor (TF) to form TF-FVIIa complex and provides binding sites for procoagulant complexes (endogenous and exogenous fXase and prothrombinase) leading to the generation of thrombin. Pulmonary hypertension, pulmonary embolism and pulmonary fibrosis are common in long COVID resulting in impaired lung function. With the change of lung function, chronic hypoxia inevitably occurs. Hypoxia-induced inflammation may further exacerbate capillary dysfunction and promote thrombosis. Due to SARS-CoV-2 persistence, chronic inflammation in long COVID may be a mechanism that stimulates ECs, platelets and other inflammatory cells, promotes the upregulation of procoagulant factors, and destroys the protective function of vascular endothelium, thereby causing abnormal coagulation.
